acephate
Homo sapiens, Comparative Toxicogenomics Database, MeSH C001969

Acephate results in decreased activity of protein:
- ALAD (PMID 8687997)

Interactions in context:
- acephate inhibits the reaction [Aldosterone results in increased expression of ALPL mRNA] (PMID 29149346)
- acephate inhibits the reaction [Aldosterone affects the localization of NR3C2 protein] (PMID 29149346)
- acephate inhibits the reaction [Aldosterone results in increased activity of NR3C2 protein] (PMID 29149346)

Effects on cell and tissue processes:
- acephate results in decreased cognition (PMID 27453326)
- acephate inhibits the reaction [Aldosterone results in increased mineralocorticoid receptor signaling pathway], in Muscle, Smooth, Vascular, Cells, Cultured (PMID 29149346)
- acephate inhibits the reaction [Aldosterone results in increased negative regulation of cell population proliferation], in Liver, Cell Line, Tumor (PMID 29149346)
